5-propylamino-5,6-dihydro-4H-imidazo(4,5,1-ij)quinolin-2(1H)-one
organism not stated, Comparative Toxicogenomics Database, MeSH C083374

Interactions in context:
- 5-propylamino-5,6-dihydro-4H-imidazo(4,5,1-ij)quinolin-2(1H)-one binds to and results in increased activity of DRD2 protein (PMID 7663983)
